# PURA (purine rich element binding protein A)

Organism: Homo sapiens
Source: HTRIdb
Content: experimentally verified transcription factor binding to human genes, grouped by technique and paper

Chromatin Immunoprecipitation, PMID 18413735 (1):
AR
